spore maturation protein A
KEGG ortholog K06373
Symbol: spmA

Functional classification:
* KEGG Orthology (KO) > Not Included in Pathway or Brite > Unclassified: signaling and cellular processes > Cell growth

Genes in model organisms:
* Bacillus subtilis subsp. subtilis 168: spmA
* Synechocystis sp. PCC 6803: sll1677

Cross-references:
* COG: COG2715
